Organism: Homo sapiens

Regulation collected from pathway and interaction resources:
- E2F4 (Transcription factor E2F4) regulates transcription of [this gene product] [HTRIdb, JASPAR, ReMap, DoRothEA confidence C; PMID 17531812]
- FOXP3 (Forkhead box protein P3) regulates transcription of [this gene product] [HTRIdb; PMID 20554955]
- MYC (Myc proto-oncogene protein) regulates transcription of [this gene product] [HTRIdb; PMID 18414489]
- hsa-miR-29b targets the mRNA of [this gene product] [miRTarBase; PMID 31955152]
- hsa-miR-29c targets the mRNA of [this gene product] [miRTarBase; PMID 36348139]
- Binding partners, no direction known: C1QTNF1 [HINT, HuRI; PMID 33961781]; SGTA [HuRI, IntAct; PMID 25416956, 32296183]

Intercellular roles and location: ecm, intracellular, ligand, secreted, transmembrane, transmembrane predicted

Target: C1QTNF6
Identifier: Q9BXI9
Protein name: Complement C1q tumor necrosis factor-related protein 6